Inositol phosphate metabolism ( Inositol phosphate metabolism )
Source: INOH, through Pathway Commons. Organism: Homo sapiens.
Genes (42): IMPA1, IMPA2, INPP1, INPP4A, INPP4B, INPP5A, INPP5B, INPPL1, IPMK, ISYNA1, ITPKA, ITPKB, MIOX, OCRL, PI4KA, PIK3C2A, PIK3C3, PIK3CA, PIK3CB, PIK3CD, PIK3CG, PIK3R5, PIP4K2A, PIP4K2B, PIP4K2C, PIP5K1A, PIP5K1B, PIP5K1C, PLCB1, PLCB2, PLCB3, PLCB4, PLCD1, PLCD3, PLCD4, PLCE1, PLCG1, PLCG2, PLCZ1, PTEN, SYNJ1, SYNJ2
Small molecules (20): 1,2-diacyl-sn-glycerol; 1-phosphatidyl-1D-myo-inositol; 1-phosphatidyl-1D-myo-inositol 3,4,5-trisphosphate; 1-phosphatidyl-1D-myo-inositol 3-phosphate; 1-phosphatidyl-1D-myo-inositol 4,5-bisphosphate; 1-phosphatidyl-1D-myo-inositol 4-phosphate; 1-phosphatidyl-1D-myo-inositol 5-phosphate; 1D-myo-Inositol 4-phosphate; 1D-myo-inositol 1,3,4-trisphosphate; 1D-myo-inositol 1,4,5,6-tetrakisphosphate; 1D-myo-inositol 1,4,5-trisphosphate; 1D-myo-inositol 1-phosphate; 1D-myo-inositol 3,4-bisphosphate; 1D-myo-inositol 3-phosphate; D-Glucuronic acid; D-glucopyranose 6-phosphate; IP2; IP4; myo-inositol; myo-inositol 1,3,4,5,6-pentakisphosphate
The pairs below are inferred automatically from reactions and complexes. Any citations are for those, not for the pair itself. Where INOH names a whole class, such as kinases, every member is listed, tested or not.

Binary relations derived from the pathway's reactions:
IP4 is consumed under control of INPP5A, INPP5B, INPPL1.
1D-myo-Inositol 4-phosphate is consumed under control of IMPA1, IMPA2.
Each of IP2, 1D-myo-inositol 1,3,4-trisphosphate is consumed under control of INPP1.
1D-myo-inositol 1,4,5,6-tetrakisphosphate is consumed under control of IPMK [PMID 12027805, 16293229].
1-phosphatidyl-1D-myo-inositol 5-phosphate is consumed under control of PIP4K2A [PMID 2538472, 9367159]; PIP4K2B, PIP4K2C.
1D-myo-inositol 1,4,5-trisphosphate is consumed under control of INPP5A, INPP5B, INPPL1, IPMK, ITPKA, ITPKB.
1-phosphatidyl-1D-myo-inositol 3,4,5-trisphosphate is consumed under control of PTEN [PMID 9593664, 15653324, 15734146, 16307172, 17373657, 17641274 and 2 more].
1-phosphatidyl-1D-myo-inositol is consumed under control of PI4KA, PIK3C2A, PIK3C3.
myo-inositol is consumed under control of MIOX [PMID 15504367, 18364358].
1-phosphatidyl-1D-myo-inositol 4-phosphate is consumed under control of PIP5K1A [PMID 2170402, 9211928, 12422219, 15459103, 15464023, 16707488 and 9 more]; PIP5K1B, PIP5K1C [PMID 9211928, 9535851, 12422219, 15459103, 15464023, 16707488 and 9 more].
1D-myo-inositol 3-phosphate is consumed under control of IMPA1, IMPA2 [PMID 17068342].
1D-myo-inositol 1-phosphate is consumed under control of IMPA1, IMPA2 [PMID 1377913, 17068342].
1-phosphatidyl-1D-myo-inositol 4,5-bisphosphate is consumed under control of OCRL [PMID 7721860, 7761412, 10764818, 12915445]; PIK3CA [PMID 2174051, 7624799, 7713498, 8246984, 9113989, 10508235 and 13 more]; PIK3CB [PMID 2174051, 7624799, 7713498, 8246984, 9113989, 10508235 and 14 more]; PIK3CD [PMID 2174051, 7624799, 7713498, 8246984, 9113989, 10508235 and 12 more]; PIK3CG [PMID 2174051, 7624799, 7713498, 8246984, 9113989, 12507995 and 2 more]; PIK3R5 [PMID 2174051, 7624799, 7713498, 8246984, 9113989, 12507995 and 1 more]; PLCB1 [PMID 11672421, 11752597, 15219998, 15343367, 17376402]; PLCB2 [PMID 1644792, 11672421, 11752597, 15219998, 15343367, 17376402]; PLCB3, PLCB4 [PMID 1644792, 2167438, 7607669, 7612006, 7633416, 7789993 and 21 more]; PLCD1 [PMID 1644792, 2167438, 7607669, 7612006, 7633416, 7789993 and 17 more]; PLCD3, PLCD4, PLCE1, PLCZ1 [PMID 1644792, 2167438, 7607669, 7612006, 7633416, 7789993 and 16 more]; PLCG1 [PMID 1644792, 2167438, 7486687, 7607669, 7612006, 7633416 and 27 more]; PLCG2 [PMID 1644792, 2167438, 7607669, 7612006, 7633416, 7789993 and 26 more]; SYNJ1 [PMID 7721860, 7761412, 8552192, 10764818, 12915445]; SYNJ2 [PMID 7721860, 7761412, 9388224, 10764818, 12915445].
1D-myo-inositol 3,4-bisphosphate is consumed under control of INPP4A [PMID 7608176, 9295334]; INPP4B [PMID 2906139, 7608176, 9295334].
D-glucopyranose 6-phosphate is consumed under control of ISYNA1 [PMID 15024000].
IP4 is used to produce 1D-myo-inositol 1,3,4-trisphosphate.
1D-myo-Inositol 4-phosphate is used to produce myo-inositol.
IP2 is used to produce 1D-myo-Inositol 4-phosphate.
1D-myo-inositol 1,4,5,6-tetrakisphosphate is used to produce myo-inositol 1,3,4,5,6-pentakisphosphate.
Each of 1-phosphatidyl-1D-myo-inositol 5-phosphate, 1-phosphatidyl-1D-myo-inositol 4-phosphate is used to produce 1-phosphatidyl-1D-myo-inositol 4,5-bisphosphate.
1D-myo-inositol 1,4,5-trisphosphate is used to produce 1D-myo-inositol 1,4,5,6-tetrakisphosphate, IP2, IP4.
1-phosphatidyl-1D-myo-inositol 3,4,5-trisphosphate is used to produce 1-phosphatidyl-1D-myo-inositol 4,5-bisphosphate [PMID 15653324, 15734146, 16307172, 16899554, 17364197, 17373657 and 6 more].
1-phosphatidyl-1D-myo-inositol is used to produce 1-phosphatidyl-1D-myo-inositol 3-phosphate, 1-phosphatidyl-1D-myo-inositol 4-phosphate.
myo-inositol is used to produce D-Glucuronic acid.
1D-myo-inositol 3-phosphate is used to produce myo-inositol [PMID 17068342].
1D-myo-inositol 1,3,4-trisphosphate is used to produce 1D-myo-inositol 3,4-bisphosphate.
1D-myo-inositol 1-phosphate is used to produce myo-inositol [PMID 1377913, 17068342].
1-phosphatidyl-1D-myo-inositol 4,5-bisphosphate is used to produce 1D-myo-inositol 1,4,5-trisphosphate [PMID 7486687, 10579907, 11399424, 11672421, 11752597, 13678960 and 5 more]; 1-phosphatidyl-1D-myo-inositol 3,4,5-trisphosphate [PMID 10508235, 11406365, 12461567, 13678960, 15653324, 15734146 and 11 more]; 1,2-diacyl-sn-glycerol, 1-phosphatidyl-1D-myo-inositol 4-phosphate.
1D-myo-inositol 3,4-bisphosphate is used to produce 1D-myo-inositol 3-phosphate [PMID 7608176, 9295334].
D-glucopyranose 6-phosphate is used to produce 1D-myo-inositol 1-phosphate.
Each of IMPA1, IMPA2 controls production of myo-inositol [PMID 1377913, 2906139, 9322233, 17068342].
INPP1 controls production of 1D-myo-Inositol 4-phosphate; 1D-myo-inositol 3,4-bisphosphate [PMID 2906139, 8390685].
Each of INPP4A, INPP4B controls production of 1D-myo-inositol 3-phosphate [PMID 7608176, 9295334].
Each of INPP5A, INPP5B, INPPL1 controls production of 1D-myo-inositol 1,3,4-trisphosphate, IP2.
IPMK controls production of 1D-myo-inositol 1,4,5,6-tetrakisphosphate; myo-inositol 1,3,4,5,6-pentakisphosphate [PMID 12223481, 16293229].
ISYNA1 controls production of 1D-myo-inositol 1-phosphate.
Each of ITPKA, ITPKB controls production of IP4.
MIOX controls production of D-Glucuronic acid.
OCRL controls production of 1-phosphatidyl-1D-myo-inositol 4-phosphate [PMID 7761412, 8634694, 10764818, 10806194, 19211563, 19668216].
PI4KA controls production of 1-phosphatidyl-1D-myo-inositol 4-phosphate [PMID 9148941, 9405935, 10101268, 10559940, 11279162, 11923287 and 1 more].
PIK3C2A controls production of 1-phosphatidyl-1D-myo-inositol 3-phosphate.
PIK3C3 controls production of 1-phosphatidyl-1D-myo-inositol 3-phosphate [PMID 7628435].
PIK3CA controls production of 1-phosphatidyl-1D-myo-inositol 3,4,5-trisphosphate [PMID 10508235, 10551845, 11406365, 12461567, 13678960, 15653324 and 7 more].
PIK3CB controls production of 1-phosphatidyl-1D-myo-inositol 3,4,5-trisphosphate [PMID 8246984, 10508235, 10551845, 11406365, 11752399, 11916960 and 9 more].
PIK3CD controls production of 1-phosphatidyl-1D-myo-inositol 3,4,5-trisphosphate [PMID 9113989, 10508235, 11406365, 12461567, 13678960, 15653324 and 6 more].
PIK3CG controls production of 1-phosphatidyl-1D-myo-inositol 3,4,5-trisphosphate [PMID 7624799, 12507995, 16476736].
PIK3R5 controls production of 1-phosphatidyl-1D-myo-inositol 3,4,5-trisphosphate [PMID 12507995].
PIP4K2A controls production of 1-phosphatidyl-1D-myo-inositol 4,5-bisphosphate [PMID 164238, 2538472, 7852364, 8841185, 8955136, 9367159].
Each of PIP4K2B, PIP4K2C controls production of 1-phosphatidyl-1D-myo-inositol 4,5-bisphosphate [PMID 164238, 7852364, 8841185, 8955136].
PIP5K1A controls production of 1-phosphatidyl-1D-myo-inositol 4,5-bisphosphate [PMID 164238, 2170402, 7852364, 8841185, 8955136].
Each of PIP5K1B, PIP5K1C controls production of 1-phosphatidyl-1D-myo-inositol 4,5-bisphosphate [PMID 164238, 7852364, 8841185, 8955136, 9535851].
Each of PLCB1, PLCB2, PLCB3 controls production of 1D-myo-inositol 1,4,5-trisphosphate [PMID 1319997, 1328213, 1708307, 2558572, 3144974, 7683662 and 35 more]; 1,2-diacyl-sn-glycerol [PMID 1333955, 1374290, 1376928, 1599430, 1644792, 1705565 and 20 more].
PLCB4 controls production of 1D-myo-inositol 1,4,5-trisphosphate [PMID 11672421, 11752597, 15219998, 15343367, 17376402]; 1,2-diacyl-sn-glycerol [PMID 1333955, 1644792, 2550068, 2841328, 7890667, 8407970 and 12 more].
PLCD1 controls production of 1D-myo-inositol 1,4,5-trisphosphate; 1,2-diacyl-sn-glycerol [PMID 1333955, 1644792, 2550068, 2841328, 7890667, 8407970 and 13 more].
Each of PLCD3, PLCE1, PLCZ1 controls production of 1D-myo-inositol 1,4,5-trisphosphate; 1,2-diacyl-sn-glycerol [PMID 1333955, 1644792, 2550068, 2841328, 7890667, 8407970 and 12 more].
PLCD4 controls production of 1D-myo-inositol 1,4,5-trisphosphate; 1,2-diacyl-sn-glycerol [PMID 15037625, 15140260].
PLCG1 controls production of 1D-myo-inositol 1,4,5-trisphosphate [PMID 1319997, 1708307, 2558572, 3144974, 7486687, 8050374 and 34 more]; 1,2-diacyl-sn-glycerol [PMID 1333955, 1644792, 2550068, 2841328, 7890667, 8407970 and 12 more].
PLCG2 controls production of 1D-myo-inositol 1,4,5-trisphosphate [PMID 1319997, 1708307, 2558572, 3144974, 8125934, 8316840 and 28 more]; 1,2-diacyl-sn-glycerol [PMID 1333955, 1374290, 1376928, 1599430, 1644792, 1705565 and 21 more].
PTEN controls production of 1-phosphatidyl-1D-myo-inositol 4,5-bisphosphate [PMID 9593664, 15653324, 15734146, 16307172, 17373657, 17641274 and 2 more].
SYNJ1 controls production of 1-phosphatidyl-1D-myo-inositol 4-phosphate [PMID 8552192, 9428629, 10224048, 10593988, 10753883, 11084340 and 3 more].
SYNJ2 controls production of 1-phosphatidyl-1D-myo-inositol 4-phosphate [PMID 9388224, 9428629, 10224048, 10593988, 10753883, 11084340 and 3 more].